SUB1
Organism: Homo sapiens
Identifier: P53999
Protein name: Activated RNA polymerase II transcriptional coactivator p15

Regulation collected from pathway and interaction resources:
1. CSNK2A1 (Casein kinase II subunit alpha) acts on SUB1 [HPRD, HPRD-phos, IntAct, PhosphoPoint, PhosphoSite, SPIKE, iPTMnet, phosphoELM; PMID 18669648, 19651622, 20068231, 7809103, 22113938]
2. TAF1 (Transcription initiation factor TFIID subunit 1) acts on SUB1 [HPRD, PhosphoPoint; PMID 9482861]
3. Signalling regulators without a cited paper, each activates SUB1: CLK2 [PhosphoNetworks, Wang]
4. Signalling regulators without a cited paper, each acts on SUB1: CSNK2A2 [HPRD, PhosphoSite, phosphoELM]
5. hsa-miR-148a* targets the mRNA of SUB1 [miRTarBase; PMID 33066457]
6. Phosphorylation at Ser9 by CSNK2A1 [HPRD, KEA, PhosphoSite; PMID 7809103]
7. Phosphorylation at Ser10 by CSNK2A1 [HPRD, KEA, PhosphoSite; PMID 7809103]
8. Phosphorylation at Ser11 by CSNK2A1 [PhosphoSite, phosphoELM]; CSNK2A2 [PhosphoSite, phosphoELM]
9. Phosphorylation at Ser12 by CSNK2A1 [HPRD, KEA, PhosphoSite, phosphoELM; PMID 18669648, 20068231, 7809103]
10. Phosphorylation at Ser13 by CSNK2A1 [HPRD, KEA, PhosphoSite, phosphoELM; PMID 18669648, 20068231, 7809103]; CSNK2A2 [HPRD, PhosphoSite, phosphoELM]
11. Phosphorylation at Ser15 by CSNK2A1 [HPRD, KEA, PhosphoSite, phosphoELM; PMID 18669648, 20068231, 7809103]; CSNK2A2 [HPRD, PhosphoSite, phosphoELM]
12. Phosphorylation at Ser17 by CSNK2A1 [HPRD, KEA, PhosphoSite, phosphoELM; PMID 18669648, 19651622, 20068231, 7809103]; CSNK2A2 [HPRD, PhosphoSite, phosphoELM]
13. Phosphorylation at Ser19 by CSNK2A1 [HPRD, KEA, PhosphoSite, phosphoELM; PMID 18669648, 19651622, 20068231, 7809103]; CSNK2A2 [HPRD, PhosphoSite, phosphoELM]
14. Binding partners, no direction known: CSTF2 [HPRD, SPIKE; PMID 11389848, 17145710]; EP300 [BioGRID, HINT, HPRD; PMID 11279157, 19570987]; HNF4A [HPRD, SPIKE; PMID 11741883]; SUB1 [BioGRID, DIP, HINT, HPRD, HuRI, IntAct, Lit-BM-17; PMID 9360603, 16415882, 15654739, 25739870, 32202774, 34534740, 25416956, 32296183]

Intercellular roles and location: intracellular
NetPath pathways: Thymic stromal lymphopoietin (TSLP)